Relations of Homo sapiens 15-dehydro-prostaglandin E2 in Comparative Toxicogenomics Database, through Pathway Commons

15-dehydro-prostaglandin E2 is used to produce 13,14-dihydro-15-oxo-prostaglandin E2 [PMID 17449869, 19000823].